IFN alpha signaling pathway((JAK1 TYK2 STAT1 STAT2) ( IFN alpha signaling(JAK1 TYK2 STAT1 STAT2 STAT3) )

Organism: Homo sapiens
Source: INOH (Pathway Commons 12) IEV_0002263

References, PMID: 14550502, 16681834, 12040185

Steps in order:

Reaction 1: Binding
Reaction: IFNAR-1 [integral component of plasma membrane] + IFNAR-2 (IFNAR2) [integral component of plasma membrane] + IFNalpha [extracellular] → IFNalpha:JAK1:IFNalphaR:TYK2 [plasma membrane]
Where:
  IFNAR-1: any of IFNAR1
  IFNalpha: any of IFNA5, IFNA21, IFNA7, IFNA10, IFNA2, IFNA1, IFNA16, IFNA4, IFNA6, IFNA17, IFNA14, IFNA8
  IFNalpha:JAK1:IFNalphaR:TYK2 = complex of IFNalpha, JAK1:IFNalphaR:TYK2 {form 1}
  JAK1:IFNalphaR:TYK2 {form 1} = complex of JAK1, IFNalphaR {form 2}, TYK2
  JAK1: any of JAK1
  IFNalphaR {form 2} = complex of IFNAR-1, IFNAR-2 (IFNAR2)
  TYK2: any of TYK2
References, PMID: 12040185, 16681834
Next: step 2

Reaction 2: Autophosphorylation
Reaction: JAK1 + TYK2 → TYK2_p {phosphorylated} + JAK1_p {phosphorylated}
Compartment: extrinsic component of cytoplasmic side of plasma membrane
Where:
  TYK2_p: any of TYK2
  JAK1_p: any of JAK1
References, PMID: 15561601, 12040185, 15541651, 9287210
Next: step 3

Reaction 3: Phosphorylation
Reaction: IFNAR-2 (IFNAR2) + IFNAR-1 → IFNAR-2_p (IFNAR2) {phosphorylated} + IFNAR-1_p {phosphorylated at 466}
Compartment: integral component of plasma membrane
Enzyme or catalyst: TYK2_p {phosphorylated} [extrinsic component of cytoplasmic side of plasma membrane] | JAK1_p {phosphorylated} [extrinsic component of cytoplasmic side of plasma membrane]
Where:
  IFNAR-1_p: any of IFNAR1
References, PMID: 12040185, 9287210, 15561601
Next: step 4

Reaction 4: Binding
Reaction: STAT2 [cytosol] + IFNAR-1_p {phosphorylated at 466} [integral component of plasma membrane] + IFNAR-1_p {phosphorylated at 466} [plasma membrane (integral to plasma membrane)] → JAK1:IFNalphaR:TYK2:STAT2 {form 3} [plasma membrane]
Where:
  STAT2: any of STAT2
  JAK1:IFNalphaR:TYK2:STAT2 {form 3} = complex of TYK2_p {phosphorylated}, IFNalphaR {form 1}, JAK1_p {phosphorylated}, TYK2_p {phosphorylated}, JAK1_p {phosphorylated}, IFNalphaR {form 1}, STAT2
  IFNalphaR {form 1} = complex of IFNAR-2_p (IFNAR2) {phosphorylated}, IFNAR-1_p {phosphorylated at 466}
References, PMID: 14550502, 12040185
Next: step 5

Reaction 5: Phosphorylation
Reaction: STAT2 [extrinsic component of cytoplasmic side of plasma membrane] + STAT2 [plasma membrane (extrinsic to internal side of plasma membrane)] → STAT2_p {phosphorylated at 690} [extrinsic component of cytoplasmic side of plasma membrane]
Enzyme or catalyst: JAK1_p {phosphorylated} [extrinsic component of cytoplasmic side of plasma membrane] | JAK1_p {phosphorylated} [plasma membrane (extrinsic to internal side of plasma membrane)] | TYK2_p {phosphorylated} [extrinsic component of cytoplasmic side of plasma membrane] | TYK2_p {phosphorylated} [plasma membrane (extrinsic to internal side of plasma membrane)]
Where:
  STAT2_p: any of STAT2
References, PMID: 12040185, 14550502
Next: step 6

Reaction 6: Binding
Reaction: STAT1 [cytosol] + STAT2_p {phosphorylated at 690} [extrinsic component of cytoplasmic side of plasma membrane] → JAK1:IFNalphaR:TYK2:STAT2:STAT1 {form 2} [plasma membrane]
Where:
  STAT1: any of STAT1
  JAK1:IFNalphaR:TYK2:STAT2:STAT1 {form 2} = complex of STAT1, TYK2_p {phosphorylated}, IFNalphaR {form 1}, STAT2_p {phosphorylated at 690}, JAK1_p {phosphorylated}
References, PMID: 14550502, 12040185
Next: step 7

Reaction 7: Phosphorylation
Reaction: STAT1 → STAT1_p {phosphorylated at 701}
Compartment: extrinsic component of cytoplasmic side of plasma membrane
Enzyme or catalyst: JAK1_p {phosphorylated} | TYK2_p {phosphorylated}
Where:
  STAT1_p: any of STAT1
References, PMID: 12040185
Next: step 8

Reaction 8: Dissociation
Reaction: JAK1:IFNalphaR:TYK2:STAT2:STAT1 {form 1} [plasma membrane] → STAT1:STAT2 heterodimer [cytosol] + JAK1:IFNalphaR:TYK2 {form 2} [plasma membrane]
Where:
  JAK1:IFNalphaR:TYK2:STAT2:STAT1 {form 1} = complex of STAT1_p {phosphorylated at 701}, STAT2_p {phosphorylated at 690}, JAK1_p {phosphorylated}, IFNalphaR {form 1}, TYK2_p {phosphorylated}
  STAT1:STAT2 heterodimer = complex of STAT2_p {phosphorylated at 690}, STAT1_p {phosphorylated at 701}
  JAK1:IFNalphaR:TYK2 {form 2} = complex of IFNalphaR {form 1}, JAK1_p {phosphorylated}, TYK2_p {phosphorylated}
References, PMID: 11932384
Next: step 9

Reaction 9: Binding
Reaction: STAT1:STAT2 heterodimer + IRF9 → ISGF3
Compartment: cytosol
Where:
  IRF9: any of IRF9
  ISGF3 = complex of IRF9, STAT1:STAT2 heterodimer
References, PMID: 12040185, 11932384
Next: step 10

Reaction 10: Translocation
Reaction: ISGF3 [cytosol] → ISGF3 [nucleus]
References, PMID: 12040185
Next: step 11

Reaction 11: Binding
Reaction: ISGF3 [nucleus] + ISRE (IGS_0000021) (DNA) [chromatin] → ISGF3:ISRE [nucleus]
Where:
  ISGF3:ISRE = complex of ISGF3, ISRE (IGS_0000021) (DNA)
References, PMID: 12040185

Participating genes (20): IFNA1, IFNA10, IFNA14, IFNA16, IFNA17, IFNA2, IFNA21, IFNA4, IFNA5, IFNA6, IFNA7, IFNA8, IFNAR1, IFNAR2, IGS_0000021, IRF9, JAK1, STAT1, STAT2, TYK2